E3 ubiquitin-protein ligase SIAH1 (gene SIAH1, UniProt Q8IUQ4, HMDBP09307, locus 16q12); also called Seven in absentia homolog 1, Siah-1, Siah-1a

Organism: Homo sapiens
Type: enzyme
EC: 2.3.2.27
Location: Nucleus; Cytoplasm
General function: Involved in ubiquitin-dependent protein catabolic process
Specific function: E3 ubiquitin-protein ligase that mediates ubiquitination and subsequent proteasomal degradation of target proteins. E3 ubiquitin ligases accept ubiquitin from an E2 ubiquitin- conjugating enzyme in the form of a thioester and then directly transfers the ubiquitin to targeted substrates. Mediates E3 ubiquitin ligase activity either through direct binding to substrates or by functioning as the essential RING domain subunit of larger E3 complexes. Triggers the ubiquitin-mediated degradation of many substrates, including proteins involved in transcription regulation (MYB, POU2AF1, PML and RBBP8), a cell surface receptor (DCC), cytoplasmic signal transduction molecules (KLF10/TIEG1 and NUMB), an antiapoptotic protein (BAG1), a microtubule motor protein (KIF22), a protein involved in synaptic vesicle function in neurons (SYP), a structural protein (CTNNB1) and SNCAIP. It is thereby involved in many cellular processes such as apoptosis, tumor suppression, cell cycle, axon guidance, transcription regulation, spermatogenesis and TNF-alpha signaling. Has some overlapping function with SIAH2. Induces apoptosis in cooperation with PEG3
Domains: Sina (PF03145)

Associated metabolites
Adenosine monophosphate; Pyrophosphate; Adenosine triphosphate; Phosphate

Gene Ontology
Component: nucleus; intracellular membrane-bounded organelle; membrane-bounded organelle; organelle
Function: cation binding; small conjugating protein ligase activity; ubiquitin-protein ligase activity; acid-amino acid ligase activity; ligase activity, forming carbon-nitrogen bonds; protein binding; catalytic activity; ion binding; ligase activity; metal ion binding; zinc ion binding; transition metal ion binding; binding
Process: ubiquitin-dependent protein catabolic process; modification-dependent protein catabolic process; modification-dependent macromolecule catabolic process; cellular macromolecule catabolic process; macromolecule catabolic process; multicellular organismal development; metabolic process; catabolic process; protein modification by small protein conjugation; protein modification by small protein conjugation or removal; multicellular organismal process; protein modification process; macromolecule modification; macromolecule metabolic process; protein ubiquitination

References
PMID 15489334, PMID 17974005, PMID 11389839, PMID 9334332, PMID 11389840, PMID 10747903, PMID 16085652, PMID 8799150, PMID 9403064, PMID 10956387, PMID 17420721, PMID 9582267, PMID 9858595, PMID 11146551, PMID 11483517, PMID 11483518, PMID 11752454, PMID 12072443, PMID 14506261, PMID 12810624, PMID 12557228, PMID 14654780, PMID 12421809, PMID 15163637, PMID 14645235, PMID 15064394, PMID 19224863